# Pik3ap1-Pik3cd-Pik3r2 complex
Organism: Mus musculus
Source: CORUM 5.0

Subunits:
Pik3ap1
Pik3cd
Pik3r2